# GRIK1+GRIK5
Organism: Homo sapiens

Ligands in cell-cell communication lists:
GLS+SLC17A6: listed by OmniPath ligrecextra; PMID 31776169, 32594024, 24155668
GLS+SLC17A7: listed by OmniPath ligrecextra; PMID 31776169, 32594024, 24155668
GLS+SLC17A8: listed by OmniPath ligrecextra; PMID 31776169, 32594024, 24155668
GLS+SLC1A1: listed by OmniPath ligrecextra; PMID 31776169, 32594024, 24155668
GLS+SLC1A2: listed by OmniPath ligrecextra; PMID 31776169, 32594024, 24155668
GLS+SLC1A3: listed by OmniPath ligrecextra; PMID 31776169, 32594024, 24155668
GLS+SLC1A6: listed by OmniPath ligrecextra; PMID 31776169, 32594024, 24155668
GLS+SLC1A7: listed by OmniPath ligrecextra; PMID 31776169, 32594024, 24155668
GLS2+SLC17A6: listed by OmniPath ligrecextra; PMID 31776169, 32594024, 24155668
GLS2+SLC17A7: listed by OmniPath ligrecextra; PMID 31776169, 32594024, 24155668
GLS2+SLC17A8: listed by OmniPath ligrecextra; PMID 31776169, 32594024, 24155668
GLS2+SLC1A1: listed by OmniPath ligrecextra; PMID 31776169, 32594024, 24155668
GLS2+SLC1A2: listed by OmniPath ligrecextra; PMID 31776169, 32594024, 24155668
GLS2+SLC1A3: listed by OmniPath ligrecextra; PMID 31776169, 32594024, 24155668
GLS2+SLC1A6: listed by OmniPath ligrecextra; PMID 31776169, 32594024, 24155668
GLS2+SLC1A7: listed by OmniPath ligrecextra; PMID 31776169, 32594024, 24155668
Glutamate (made or released through SLC17A6+GLS): listed by CellPhoneDB v5; Signaling by Glutamate; ligand-receptor
Glutamate (made or released through SLC17A6+GLS2): listed by CellPhoneDB v5; Signaling by Glutamate; ligand-receptor
Glutamate (made or released through SLC17A7+GLS): listed by CellPhoneDB v5; Signaling by Glutamate; ligand-receptor
Glutamate (made or released through SLC17A7+GLS2): listed by CellPhoneDB v5; Signaling by Glutamate; ligand-receptor
Glutamate (made or released through SLC17A8+GLS): listed by CellPhoneDB v5; Signaling by Glutamate; ligand-receptor
Glutamate (made or released through SLC17A8+GLS2): listed by CellPhoneDB v5; Signaling by Glutamate; ligand-receptor
Glutamate (made or released through SLC1A1+GLS): listed by CellPhoneDB v5; Signaling by Glutamate; ligand-receptor
Glutamate (made or released through SLC1A1+GLS2): listed by CellPhoneDB v5; Signaling by Glutamate; ligand-receptor
Glutamate (made or released through SLC1A2+GLS): listed by CellPhoneDB v5; Signaling by Glutamate; ligand-receptor
Glutamate (made or released through SLC1A2+GLS2): listed by CellPhoneDB v5; Signaling by Glutamate; ligand-receptor
Glutamate (made or released through SLC1A3+GLS): listed by CellPhoneDB v5; Signaling by Glutamate; ligand-receptor
Glutamate (made or released through SLC1A3+GLS2): listed by CellPhoneDB v5; Signaling by Glutamate; ligand-receptor
Glutamate (made or released through SLC1A6+GLS): listed by CellPhoneDB v5; Signaling by Glutamate; ligand-receptor
Glutamate (made or released through SLC1A6+GLS2): listed by CellPhoneDB v5; Signaling by Glutamate; ligand-receptor
Glutamate (made or released through SLC1A7+GLS): listed by CellPhoneDB v5; Signaling by Glutamate; ligand-receptor
Glutamate (made or released through SLC1A7+GLS2): listed by CellPhoneDB v5; Signaling by Glutamate; ligand-receptor
SLC17A6+GLS: listed by CellChatDB v2; Glutamate signalling; non-protein signaling; PMID 24155668, 31776169, 32594024
SLC17A6+GLS2: listed by CellChatDB v2; Glutamate signalling; non-protein signaling; PMID 24155668, 31776169, 32594024
SLC17A7+GLS: listed by CellChatDB v2; Glutamate signalling; non-protein signaling; PMID 24155668, 31776169, 32594024
SLC17A7+GLS2: listed by CellChatDB v2; Glutamate signalling; non-protein signaling; PMID 24155668, 31776169, 32594024
SLC17A8+GLS: listed by CellChatDB v2; Glutamate signalling; non-protein signaling; PMID 24155668, 31776169, 32594024
SLC17A8+GLS2: listed by CellChatDB v2; Glutamate signalling; non-protein signaling; PMID 24155668, 31776169, 32594024
SLC1A1+GLS: listed by CellChatDB v2; Glutamate signalling; non-protein signaling; PMID 24155668, 31776169, 32594024
SLC1A1+GLS2: listed by CellChatDB v2; Glutamate signalling; non-protein signaling; PMID 24155668, 31776169, 32594024
SLC1A2+GLS: listed by CellChatDB v2; Glutamate signalling; non-protein signaling; PMID 24155668, 31776169, 32594024
SLC1A2+GLS2: listed by CellChatDB v2; Glutamate signalling; non-protein signaling; PMID 24155668, 31776169, 32594024
SLC1A3+GLS: listed by CellChatDB v2; Glutamate signalling; non-protein signaling; PMID 24155668, 31776169, 32594024
SLC1A3+GLS2: listed by CellChatDB v2; Glutamate signalling; non-protein signaling; PMID 24155668, 31776169, 32594024
SLC1A6+GLS: listed by CellChatDB v2; Glutamate signalling; non-protein signaling; PMID 24155668, 31776169, 32594024
SLC1A6+GLS2: listed by CellChatDB v2; Glutamate signalling; non-protein signaling; PMID 24155668, 31776169, 32594024
SLC1A7+GLS: listed by CellChatDB v2; Glutamate signalling; non-protein signaling; PMID 24155668, 31776169, 32594024
SLC1A7+GLS2: listed by CellChatDB v2; Glutamate signalling; non-protein signaling; PMID 24155668, 31776169, 32594024